Lyn (LYN proto-oncogene, Src family tyrosine kinase)
Rattus norvegicus, Phospho.ELM

Substrates and sites (1):
- Pdia3 (protein disulfide isomerase family A, member 3): Y445 DATANDVPSPYEVKGFPTIYF; Y454 PYEVKGFPTIYFSPANKKLTP; Y467 PANKKLTPKKYEGGRELNDFI; PMID 8631326
